Organism: Homo sapiens

Ligands in cell-cell communication lists:
1. C10orf99: listed by CellPhoneDB v5, NicheNet v2; ligand-receptor
2. GPR15LG (Protein GPR15LG): listed by ConnectomeDB2025, OmniPath ligrecextra; stimulation; PMID 38918398, 40394646, 31675498, 28900043
3. ADCYAP1 (Pituitary adenylate cyclase-activating polypeptide): listed by NicheNet v1; predicted
4. ADM (Pro-adrenomedullin): listed by NicheNet v1; predicted
5. ADM2 (Protein ADM2): listed by NicheNet v1; predicted
6. AVP (Vasopressin-neurophysin 2-copeptin): listed by NicheNet v1; predicted
7. CALCA (Calcitonin gene-related peptide 1): listed by NicheNet v1; predicted
8. CALCB (Calcitonin gene-related peptide 2): listed by NicheNet v1; predicted
9. CGA (Glycoprotein hormones alpha chain): listed by NicheNet v1; predicted
10. CRH (Corticotropin-releasing hormone): listed by NicheNet v1; predicted
11. FSHB (Follitropin subunit beta): listed by NicheNet v1; predicted
12. GCG (Pro-glucagon): listed by NicheNet v1; predicted
13. GHRH (Somatoliberin): listed by NicheNet v1; predicted
14. GIP (Gastric inhibitory polypeptide): listed by NicheNet v1; predicted
15. IAPP (Islet amyloid polypeptide): listed by NicheNet v1; predicted
16. INSL3 (Insulin-like 3): listed by NicheNet v1; predicted
17. LHB (Lutropin subunit beta): listed by NicheNet v1; predicted
18. POMC (Pro-opiomelanocortin): listed by NicheNet v1; predicted
19. PTH (Parathyroid hormone): listed by NicheNet v1; predicted
20. PTHLH (Parathyroid hormone-related protein): listed by NicheNet v1; predicted
21. RLN1 (Prorelaxin H1): listed by NicheNet v1; predicted
22. RLN2 (Prorelaxin H2): listed by NicheNet v1; predicted
23. RLN3 (Relaxin-3): listed by NicheNet v1; predicted
24. SCT (Secretin): listed by NicheNet v1; predicted
25. TSHB (Thyrotropin subunit beta): listed by NicheNet v1; predicted
26. VIP (VIP peptides): listed by NicheNet v1; predicted

Receptor: GPR15
Protein name: G protein-coupled receptor 15